Glyoxylate and dicarboxylate metabolism in Rothia mucilaginosa ATCC 25296
Subsystem of iRM23NL: Genome-scale metabolic model of Rothia mucilaginosa DSM20746 (BioModels MODEL2310240001), a genome-scale metabolic model of Rothia mucilaginosa ATCC 25296. It holds 9 reactions and 8 genes.

1. Glycolate oxidase (GLYCTO1), EC 1.1.3.15
   Glycolate + O2 -> Glyoxylate + Hydrogen peroxide  (cytosol)

2. Glyoxylate dehydrogenase (GLXO3r), EC 1.2.3.5
   Glyoxylate + H2O + O2 -> Hydrogen peroxide + H+ + Oxalate  (cytosol)

3. Oxalate decarboxylase (OXADC), EC 4.1.1.2
   H+ + Oxalate -> CO2 + Formate  (cytosol)

4. Malate dehydrogenase (MDH), EC 1.1.1.299, 1.1.1.37
   L-Malate + NAD+ <-> H+ + NADH + Oxaloacetate  (cytosol)
   Genes: ROTMU0001_RS07830 or cas3g

5. Glutamine synthetase (GLNS), EC 6.3.1.2
   ATP + L-Glutamate + Ammonium -> ADP + L-Glutamine + H+ + Phosphate  (cytosol)
   Genes: glnA or glnA

6. Catalase (CAT), EC 1.11.1.21, 1.11.1.6
   2 Hydrogen peroxide -> 2 H2O + O2  (cytosol)

7. Glycine Cleavage System (GLYCL), EC 1.4.4.2, 1.8.1.4, 2.1.2.10
   Glycine + NAD+ + 5,6,7,8-Tetrahydrofolate -> CO2 + 5,10-Methylenetetrahydrofolate + NADH + Ammonium  (cytosol)
   Genes: (gcvH and gcvP) or (ROTMU0001_RS03640 and gcvT)

8. Glycine cleavage system, cytosol (GLYCL_2), EC 1.4.4.2, 1.8.1.4, 2.1.2.10
   CO2 + 5,10-Methylenetetrahydrofolate + NADH + Ammonium -> Glycine + NAD+ + 5,6,7,8-Tetrahydrofolate  (cytosol)
   Genes: gcvT

9. Glycine hydroxymethyltransferase, reversible (GHMT2r), EC 2.1.2.1
   L-Serine + 5,6,7,8-Tetrahydrofolate <-> Glycine + H2O + 5,10-Methylenetetrahydrofolate  (cytosol)
   Genes: glyA